REEP5 (Homo sapiens): relations recorded in Comparative Toxicogenomics Database
Pathway Commons computed the links between genes from records about chemicals. Many just mean that two genes share a chemical or a treatment in the cited papers.

REEP5 has its expression controlled by ESR2 [PMID 20884965]; INS [PMID 28628672]; NOG [PMID 27188386].
REEP5 is affected by 3-isobutyl-1-methyl-7H-xanthine [PMID 28628672]; Bisphenol B [PMID 34186270]; CGP 52608 [PMID 28238834]; Enterolactone [PMID 19167446]; N(alpha)-methyl-L-tryptophan [PMID 31054353]; aristolochic acid A [PMID 33212167]; atazanavir sulfate [PMID 33819548]; bis(2-ethylhexyl) phthalate [PMID 31163220]; bisphenol A [PMID 20678512, 28628672, 32145629, 33243503]; chenodeoxycholic acid [PMID 33819548]; cisplatin [PMID 21858171]; coumestrol [PMID 19167446]; cyclosporin A [PMID 25562108, 33819548]; deoxycholic acid [PMID 33819548]; dexamethasone [PMID 28628672]; diazinon [PMID 22964155]; dicrotophos [PMID 28302478]; dorsomorphin [PMID 27188386]; genistein [PMID 20884965]; glycochenodeoxycholic acid [PMID 33819548]; glycocholic acid [PMID 33819548]; glycodeoxycholic acid [PMID 33819548]; hydrogen peroxide [PMID 20044591]; indometacin [PMID 28628672]; ivermectin [PMID 32959892].
REEP5 is affected by lead(0) [PMID 28903495]; methyl methanesulfonate [PMID 23649840]; methylparaben [PMID 31745603]; nefazodone [PMID 33819548]; ozone [PMID 35430440]; paracetamol [PMID 33819548]; phenylmercury acetate [PMID 26272509, 27188386]; piroxicam [PMID 21858171]; tert-butyl hydroperoxide [PMID 15336504]; tetrahydropalmatine [PMID 20109541]; trichostatin A [PMID 24935251, 26272509, 27188386]; valproic acid [PMID 21427059, 23179753, 24935251, 25979313, 26272509, 27188386 and 1 more].
REEP5 is in a complex with RORA.